One subsystem of OptFlux repository model Arabidopsis_core_model, a genome-scale metabolic model of Arabidopsis thaliana: 10 reactions and 11 genes.

1. ATP PR-transferase, EC 2.4.2.17
   ATP + 5-Phosphoribosyl 1-pyrophosphate → H+, proton + Diphosphate, Pyrophosphate + 5-Phosphoribosyl-ATP  (chloroplast)
   Genes: ATP-PRT1 [AT1G58080] or ATP-PRT2 [AT1G09795]

2. Pr-ATP diphosphatase, EC 3.6.1.31
   H2O, water + 5-Phosphoribosyl-ATP → 2 H+, proton + Diphosphate, Pyrophosphate + 5-Phosphoribosyl-AMP  (chloroplast)
   Genes: AT-IE [AT1G31860]

3. Pr-AMP cyclohydrolase, EC 3.5.4.19
   H2O, water + 5-Phosphoribosyl-AMP → 1-(5-Phosphoribosyl)-5-[(5-phosphoribosylamino)methylideneamino]imidazole-4-carboxamide  (chloroplast)
   Genes: AT-IE [AT1G31860]

4. P-AICAR-P isomerase, EC 5.3.1.16
   1-(5-Phosphoribosyl)-5-[(5-phosphoribosylamino)methylideneamino]imidazole-4-carboxamide → 5-[(5-phospho-1-deoxyribulos-1-ylamino)methylideneamino]-1-(5-phosphoribosyl)imidazole-4-carboxamide  (chloroplast)
   Genes: APG10 [AT2G36230]

5. ImGP synthase, EC 2.4.2.-, 4.1.3.-
   Glutamine + 5-[(5-phospho-1-deoxyribulos-1-ylamino)methylideneamino]-1-(5-phosphoribosyl)imidazole-4-carboxamide → Glutamate + Erythro-1-imidazol-4-glycerol 3-phosphate + 5-Amino-1-(5-Phospho-D-ribosyl)imidazole-4-carboxamide  (chloroplast)
   Genes: AT-HF [AT4G26900]

6. ImGP dehydratase, EC 4.2.1.19
   Erythro-1-imidazol-4-glycerol 3-phosphate → H2O, water + Imidazole acetol-phosphate  (chloroplast)
   Genes: IGPD [AT3G22425] or HISN5B [AT4G14910]

7. Hisol-P phosphatase, EC 3.1.3.15
   H2O, water + Histidinol phosphate → Orthophosphate + Histidinol  (chloroplast)
   Genes: IMPL2 [AT4G39120]

8. Hisol-P dehydrogenase, EC 1.1.1.23
   NAD+ + Histidinol → 2 H+, proton + NADH + Histidinal  (chloroplast)
   Genes: HDH [AT5G63890]

9. Hisal-P dehydrogenase, EC 1.1.1.23
   H2O, water + NAD+ + Histidinal → H+, proton + NADH + Histidine  (chloroplast)
   Genes: HDH [AT5G63890]

10. Hisol-P transaminase, EC 2.6.1.9
   Glutamate + Imidazole acetol-phosphate → alpha-Ketoglutarate, 2-Oxoglutarate + Histidinol phosphate  (chloroplast)
   Genes: HPA1 [AT5G10330] or HISN6B [AT1G71920]

Subsystem: histidine synthesis